Ligand: Ccl21f
Organism: Mus musculus

Receptors in cell-cell communication lists:
1. Ackr4 (Atypical chemokine receptor 4): listed by CellChatDB v2; CCL signalling; secreted signaling; KEGG: mmu04060
2. Ccr7 (C-C chemokine receptor type 7): listed by CellChatDB v2; CCL signalling; secreted signaling; KEGG: mmu04060